GmuR - Listeriaceae
Listeriaceae, RegPrecise 3

Biological process: Glucomannan utilization
Regulator family: GntR/Others
Regulator type: Transcription factor
Genomes: Listeria monocytogenes EGD-e (5 genes); Listeria innocua Clip11262 (5 genes); Listeria welshimeri serovar 6b str. SLCC5334 (5 genes); Listeria seeligeri serovar 1/2b str. SLCC3954 (5 genes)
Most common sites: ATAAGTTTATACTTTT, ATTAGTATATACTTTT, AAATGGCTAGACATTT, AAAAGACTAGACATTT

Regulated gene orthologs, most conserved first:
- gmuD (Mannoside-phospho-beta-d-glucosidase): 4 of 4 genomes (lmo0574, lin0583, lwe0540, lse_0482)
- gmuR2 (Transcriptional regulator for glucomannan utilization, GntR family): 4 of 4 genomes (lmo0575, lin0584, lwe0541, lse_0483)
- manA (Mannose-6-phosphate isomerase (EC 5.3.1.8)): 4 of 4 genomes (lmo2110, lin2215, lwe2129, lse_2099)
- gmuR1 (Transcriptional regulator for glucomannan utilization, GntR family): 4 of 4 genomes (lmo0902, lin0901, lwe0887, lse_0804)
- gmuC (Glucomannan-related PTS system, IIC component (EC 2.7.1.69)): 4 of 4 genomes (lmo0901, lin0900, lwe0886, lse_0803)
